Organism: Saccharomyces cerevisiae S288C
Source: CYC2008 curated catalogue

Subunits:
AIR1
MTR4
PAP2

Method: Affinity Capture-Western,Affinity Capture-MS
References: PMID 15828860

Complex: TRAMP complex (Air1p)